Automatic matches of the figure's words to Homo sapiens gene names (unchecked): IRF6, TNF, TLR1, TLR2, TLR3, TLR4, TLR5, TLR6, TLR7, TLR8, TLR9, TLR10, TNFRSF1A, FYN, PRRT2, PRKCA, PRKCB, PRKCD, PRKCE, PRKCG, PRKCH, PRKCI, PRKCQ, PRKCZ, PRKD3, SGSM3, NFKBIA, NFKB1, RELA, RELB, REL, NFKB2, SYT1, GORASP1, WNK1, IL6

Caption: Proposed scheme of Fyn-mediated neuroinflammatory signaling pathway in microglia. LPS and TNFα bind to their receptors, TLR4 and TNFR1, respectively, leading to early Fyn activation. Fyn then phosphorylates and activates PKCδ, which leads to the downstream activation of the MAP kinase and NFκB pathways. The p65 component of the NFκB complex enters the nucleus and binds to the promoter of various proinflammatory cytokine genes. Fyn is also upregulated to sustain the heightened inflammatory response during prolonged stimulation of microglia, possibly contributing to progressive neurodegeneration in PD.
Paper: Fyn Kinase Regulates Microglial Neuroinflammatory Responses in Cell Culture and Animal Models of Parkinson's Disease. Nikhil Panicker, et al. J Neurosci. 2015 Jul 8;35(27):10058-10077. PMC4495236, F13
Pathway figure: Proposed scheme of Fyn-mediated neuroinflammatory signaling pathway in microglia
